Possible Homo sapiens genes, matched automatically to the figure's text: SMO, PTCH1, SUFU, GLI1

Caption: Hedgehog (Hh) signaling.Notes: Normal activation of the signaling pathway results from the binding of Hh ligand to the 12-transmembrane patched 1 (PTCH1). As represented in the left half of the figure (demarcated by the jagged orange line), the absence of the Hh ligand allows PTCH1 to repress the activity of the seven-transmembrane G protein coupled receptor-like receptor smoothened homolog (SMO) which is located in intracellular endosomes. Under this state, the GLI transcription factors GLI2 and GLI3 form a complex with the regulatory suppressor of fused (SUFU) protein, which is then either degraded by the proteasome or processed into repressor forms that cannot activate target gene transcription. SUFU also acts to sequester GLI1, which is constitutively active and does not contain repressor domain. When Hh ligand is available as represented in the right half of the figure, PTCH1 exits out of the primary cilium and permits SMO to translocate to the plasma membrane, concentrating in the cilia of some cell types. Activated SMO suppresses SUFU function, which renders the GLIs stable and active, such as by reduction of repressor forms. In the nucleus, activated GLI permits the target gene expression, such as CCND1, PTCH1, and GLI1. Type I Hh signaling is ligand-independent aberrant activation, such as by functional inactivation of PTCH1 through mutations resulting in constitutive activation of SMO and downstream GLI-mediated transcription of genes. Drugs inhibiting SMO are shown in the text boxes.Abbreviations: GLI-R, GLI2 and GLI3 repressor forms; GLI-A, GLI2 and GLI3 transcriptional activators; Hh, Hedgehog; NanoHHI, polymeric nanoparticle formulation of Hh pathway inhibitor-1; PTCH1, patched 1; SMO, smoothened; SUFU, suppressor of fused.
Paper: Investigational agents in metastatic basal cell carcinoma: focus on vismodegib. Nicolas Batty, et al. J Exp Pharmacol. 2012;4:97-103. PMC4863308, F1
Pathway figure: Hedgehog (Hh) signaling.Notes: Normal activation of the signaling pathway results from the binding of Hh ligand to the 12-transmembrane patched 1 (PTCH1)
